Caption: Plausible biosynthetic pathway of trimers produced via 8–8′ or 8–10′(14′) crossed coupling of 1 and 5
Paper: Resveratrol oligomer structure in Dipterocarpaceaeous plants. Tetsuro Ito. J Nat Med. 2020;74(4):619-637. PMC7456419, Fig. 3
Pathway figure: Plausible biosynthetic pathway of trimers produced via 8–8′ or 8–10′(14′) crossed coupling of 1 and 5
